A KEGG ortholog group

Pathways
  Quorum sensing (map02024)

Functional classification
  KEGG Orthology (KO) > Brite Hierarchies > Protein families: metabolism > Peptidases and inhibitors
  Peptidases and inhibitors > Metallo peptidases > Family M23

This ortholog is LasA protease.
KEGG ortholog K08642
Symbol: lasA
EC: 3.4.24.-

Genes in model organisms
  Pseudomonas aeruginosa PAO1: lasA

Cross-references
  COG: COG0739

References
  Spencer J et al. Crystal structure of the LasA virulence factor from Pseudomonas aeruginosa: substrate specificity and mechanism of M23 metallopeptidases. J Mol Biol 396:908-23 (2010) doi:10.1016/j.jmb.2009.12.021
